Mir451a (MGI:MGI:3619412)
Organism: Mus musculus
Type: Gene Ontology causal activity model

Annotated activities:
- Mir451a acts causally upstream of or within cellular response to estrogen stimulus [PMID 18791161]
- Mir451a acts causally upstream of or within sensory perception of sound [PMID 23646144]
- Mir451a acts causally upstream of or within response to bacterium [PMID 24205035]
- Mir451a acts causally upstream of or within cellular response to amino acid stimulus (occurs in liver) [PMID 20548288]
- Mir451a acts causally upstream of or within response to wounding [PMID 24205035]
- Mir451a acts causally upstream of or within cellular hyperosmotic salinity response [PMID 17028171]
Other statements:
- Mir451a (located in extracellular exosome) [PMID 24205035]
- Mir451a (part of RISC complex) [PMID 22503104]